Polypeptide chain elongation in Gonapodya prolifera (strain JEL478) (Monoblepharis prolifera)

Class: Protein biosynthesis

Member: Elongation factor 3, gene TEF3, UniProt A0A139AVY4, EC 3.6.4.-
  ATP + H2O = ADP + phosphate + H(+) [RHEA:13065]
  Location: Cytoplasm, cytosol
  Evidence for the pathway: by similarity
